MNXR200384: reaction in the MetaNetX namespace

Reaction: (L-aspartyl)adenylate (MNXM59321) + a tRNAAsx (MNXM88203) = AMP (MNXM728294) + an L-aspartyl-[tRNAAsx] (MNXM730164)
Not balanced or not checked.
Compounds:
- (L-aspartyl)adenylate (MNXM59321; metacycM:CPD0-915), C14H18N6O10P, charge -1, SMILES NC1=NC=NC2=C1N=CN2[C@@H]1O[C@H](COP(=O)([O-])OC(=O)[C@@H]([NH3+])CC(=O)[O-])[C@@H](O)[C@H]1O
- a tRNAAsx (MNXM88203; metacycM:ASX-tRNAs), C28H34N11O21P3*, charge -3, SMILES [*]OP(=O)([O-])OC[C@H]1O[C@@H](N2C=CC(N)=NC2=O)[C@H](O)[C@@H]1OP(=O)([O-])OC[C@H]1O[C@@H](N2C=CC(N)=NC2=O)[C@H](O)[C@@H]1OP(=O)([O-])OC[C@H]1O[C@@H](N2C=NC3=C(N)N=CN=C32)[C@H](O)[C@@H]1O
- AMP (MNXM728294; chebi:456215), C10H12N5O7P, charge -2, SMILES NC1=NC=NC2=C1N=CN2[C@@H]1O[C@H](COP(=O)([O-])[O-])[C@@H](O)[C@H]1O
- an L-aspartyl-[tRNAAsx] (MNXM730164; metacycM:ASPARTYL-ASX-TRNAS), C32H39N12O24P3*, charge -3, SMILES [*]OP(=O)([O-])OC[C@H]1O[C@@H](N2C=CC(N)=NC2=O)[C@H](O)[C@@H]1OP(=O)([O-])OC[C@H]1O[C@@H](N2C=CC(N)=NC2=O)[C@H](O)[C@@H]1OP(=O)([O-])OC[C@H]1O[C@@H](N2C=NC3=C(N)N=CN=C32)[C@H](OC(=O)[C@@H]([NH3+])CC(=O)[O-])[C@@H]1O

The same reaction in each source database:
- MetaCyc RXN-23913: (L-aspartyl)adenylate + a tRNAAsx => an L-aspartyl-[tRNAAsx] + AMP + H+
